# dme-miR-927-5p

Organism: Drosophila melanogaster
Source: miRTarBase
Content: experimentally tested microRNA to target interactions; genes are those of the organism named

Repressed targets with strong evidence (1):
- Kr-h1 (Kruppel homolog 1): Luciferase reporter assay, qRT-PCR (site gacugu); PMID 32715555
